EC 2.6.1.78: aspartate--prephenate aminotransferase

Reaction catalysed:
- L-arogenate + oxaloacetate = prephenate + L-aspartate
Other names: L-aspartate:prephenate aminotransferase; PAT; prephenate aspartate aminotransferase; prephenate transaminase
Comments:
- Glutamate can also act as the amino donor, but more slowly (cf. EC 2.6.1.79).
Class: Transferases (EC 2.-.-.-) > Transferring nitrogenous groups (EC 2.6.-.-) > Transaminases (EC 2.6.1.-)
Rhea reactions: L-arogenate + oxaloacetate = prephenate + L-aspartate (RHEA:20445)
Cofactors recorded on its proteins: pyridoxal 5'-phosphate (6)
Pathways recorded on its proteins:
- Amino-acid biosynthesis; L-phenylalanine biosynthesis; L-arogenate from prephenate (L-Asp route) (2)
- Amino-acid biosynthesis; L-phenylalanine biosynthesis; L-arogenate from prephenate (L-Glu route) (2)

Swiss-Prot proteins (6 in 6 organisms):
- Aquifex aeolicus (strain VF5): aspC (O67781)
- Arabidopsis thaliana (Mouse-ear cress): PAT (Q9SIE1)
- Chlorobaculum tepidum (strain ATCC 49652 / DSM 12025 / NBRC 103806 / TLS) (Chlorobium tepidum): CT0966 (Q8KDS8)
- Petunia hybrida (Petunia): PPA-AT (E9L7A5)
- Thermus aquaticus: aspC (O33822)
- Thermus thermophilus (strain ATCC 27634 / DSM 579 / HB8): aspC (Q56232)
